Curated chemical-gene interactions, Comparative Toxicogenomics Database
Organism: Homo sapiens

The compound results in increased expression of mRNA:
- ATM, CCL27, CDKN2A, CXCL8, IL10, IL1A, IL6, NFKB1, TGFB1, TNF (PMID 37120125)

The compound affects the expression of mRNA:
- CDKN1A, FAHD1, HK2, NAMPT, NFE2L2, PARP1, SIRT1, TP53 (PMID 37120125)

The compound affects the activity of protein:
- CAT, GPX1, SOD1, SOD2 (PMID 37120125)

The compound results in increased expression of protein:
- ARRB1, ARRB2, NOX4 (PMID 37120125)

The compound results in decreased expression of protein:
- LMNB1, MKI67 (PMID 37120125)

The compound results in increased phosphorylation of protein:
- H2AX (PMID 37120125)

The compound affects the localization of protein:
- MAP1LC3B (PMID 37120125)

The compound affects the expression of protein:
- MTOR (PMID 37120125)

Interactions in context:
- the compound binds to and results in decreased activity of ADRB1 protein (PMID 11436944)
- the compound binds to and results in decreased activity of ADRB2 protein (PMID 11436944)
- the compound results in increased expression of and results in increased phosphorylation of ATM protein (PMID 37120125)
- the compound results in increased expression of and results in increased phosphorylation of MAPK1 protein (PMID 37120125)
- the compound results in increased expression of and results in increased phosphorylation of MAPK3 protein (PMID 37120125)

Effects on cell and tissue processes:
- the compound results in increased aging, in Endothelium, Corneal, Endothelial Cells (PMID 37120125)
- [the compound results in increased positive regulation of reactive oxygen species biosynthetic process] which results in increased aging, in Endothelium, Corneal, Endothelial Cells (PMID 37120125)
- the compound results in increased negative regulation of ATP biosynthetic process, in Endothelium, Corneal, Endothelial Cells (PMID 37120125)
- the compound results in increased negative regulation of cell cycle, in Endothelium, Corneal, Endothelial Cells (PMID 37120125)
- the compound results in increased negative regulation of cell population proliferation, in Endothelium, Corneal, Endothelial Cells (PMID 37120125)
- the compound results in increased positive regulation of autophagy, in Endothelium, Corneal, Endothelial Cells (PMID 37120125)
- [the compound results in increased positive regulation of reactive oxygen species biosynthetic process] which results in increased positive regulation of autophagy, in Endothelium, Corneal, Endothelial Cells (PMID 37120125)
- the compound results in increased positive regulation of reactive oxygen species biosynthetic process, in Endothelium, Corneal, Endothelial Cells (PMID 37120125)
- Bisoprolol promotes the reaction [the compound affects regulation of blood pressure], in Cardiovascular System (PMID 15526107)
- the compound affects regulation of blood pressure, in Cardiovascular System (PMID 15526107, 6404286)
- the compound results in decreased regulation of blood pressure, in Cardiovascular System (PMID 1972351)
- Bisoprolol results in increased [the compound results in increased regulation of heart rate], in Cardiovascular System (PMID 15526107)
- the compound results in decreased regulation of heart rate, in Cardiovascular System (PMID 6404286)
- the compound results in decreased regulation of heart rate, in Heart (PMID 9124243)
- the compound results in increased regulation of heart rate, in Cardiovascular System (PMID 15526107)
- the compound results in increased regulation of heart rate, in Heart (PMID 2651861, 9124243)

Compound: Carteolol (MeSH D002354)
